Protein-L-serines (cpd27943) in ModelSEED biochemistry

formula C3H6NO2R2, charge 1; SMILES *[NH2+][C@@H](CO)C(*)=O

Synonyms: a [protein]-L-serine

MetaCyc Protein-L-serines

Formed in:
- H2O + CPD-10685 <=> 3-O-beta-D-galactosyl-N-acetyl-alpha-D-galactosamine + Protein-L-serines (rxn18009, EC 3.2.1.97)
- H2O + Protein-N-acetyl-D-glucosamin-L-serine <=> N-acetyl-alpha-D-glucosamine + Protein-L-serines (rxn22218, EC 3.2.1.169)
- H2O + Protein-Phosphoserines <=> Phosphate + Protein-L-serines (rxn25937, EC 3.1.3.-)
- H2O + Protein-N-acetyl-D-glucosamin-L-serine <=> N-Acetyl-D-glucosamine + Protein-L-serines (rxn59233)
Consumed in:
- Protein-L-serines <=> Protein-D-serines (rxn18976, EC 5.1.1.16)
- UDP-N-acetylglucosamine + Protein-L-serines <=> UDP + H+ + Protein-N-acetyl-D-glucosamin-L-serine (rxn22215, EC 2.4.1.255)
- (galactosaminyl)2-N,N'-diacetylbacillosaminyl-alpha1-diphospho-di-trans,octa-cis-undecaprenol + Protein-L-serines <=> H+ + Bactoprenyl diphosphate + Protein-trisaccharide-L-ser (rxn23576, EC 2.4.1.-)
- glucosaminyl-alpha1,3-N,N'-diacetylbacillosaminyl-alpha1-diphospho-di-trans,octa-cis-undecaprenol + Protein-L-serines <=> H+ + Bactoprenyl diphosphate + Protein-disaccharide-L-ser (rxn23577, EC 2.4.1.-)
- (galactosaminyl)2-N,N'-diacetylbacillosaminyl-alpha1-diphospho-di-trans,octa-cis-undecaprenol + Protein-L-serines <=> H+ + tritrans,heptacis-Undecaprenyl diphosphate + Protein-trisaccharide-L-ser (rxn41251)
- ATP + Protein-L-serines <=> ADP + H+ + Protein-Phosphoserines (rxn43432, EC 2.7.11.11, 2.7.12.1)
- GDP-beta-L-fucose + Protein-L-serines <=> GDP + H+ + L-fucose-protein-serine (rxn46155, EC 2.4.1.221)
- UDP-xylose + Protein-L-serines <=> UDP + H+ + Core-Protein-L-Ser-Xyl (rxn47722, EC 2.4.2.26)
- Protein-L-serines + CPD-175 <=> H+ + Core-Protein-L-Ser-Xyl + DOLICHOLP (rxn48548, EC 2.4.2.33)
- ATP + Protein-L-serines <=> PPi + 3-O-adenylyl-L-serine residue (rxn57790)